Pathway figure: Schematic diagram of the ZFN, TALEN, and CRISPR/Cas9 genome editing tools
Paper: Beyond the Antigen Receptor: Editing the Genome of T-Cells for Cancer Adoptive Cellular Therapies. Angharad Lloyd, et al. Front Immunol. 2013;4:221. PMC3733021, F1
Candidate Homo sapiens genes, from OCR of the figure and alias matching: APC, TIGIT, BTLA, LAG3, DOK1, DOK2, CSK

Caption: (A) Schematic diagram of the ZFN, TALEN, and CRISPR/Cas9 genome editing tools. (B) Inhibition of T-cell activation by immune checkpoint receptors and downstream signaling proteins. Several co-inhibitory receptors (PD-1, BTLA, and LAIR-1) inhibit T-cell signaling by recruiting the SHP-1 and/or SHP-2 tyrosine phosphatases at proximity of the TCR signaling complex via ITIMs and ITSMs. This results in the dephosphorylation of proximal kinases downstream of TCR triggering. In addition PD-1 ligation was shown to induce increased expression of the Cbl-b E3 ubiquitin ligase, which targets signaling molecules for degradation. Activation of the CD200R leads to the recruitment of DOK2 and RasGAP to its intra-cellular domain, resulting in the inhibition of downstream MAP kinases. The adenosine receptor 2A and PGE2 receptors EP2 and EP4 modulate T-cell activation through mobilization of the cAMP-PKAI-CSK pathway. CSK phosphorylates the inhibitory C-terminal tyrosine residue of Src kinases and negatively regulates TCR signaling. A2AR, adenosine A2a receptor; APC, antigen-presenting cell; BTLA-4, B- and T-lymphocyte attenuator; Cbl-b, casitas B-cell lymphoma; CTL, cytotoxic T-lymphocyte; DOK-1/2, docking protein 1/2; EP2/4, prostaglandin E receptor 2/4; Erk, extra-cellular signal regulated kinases; ITIM, immunoreceptor tyrosine-based inhibition motif; ITSM, immunoreceptor tyrosine-based switch motif; GPCR, G-protein coupled receptor; LAG-3, lymphocyte-activation gene 3; LAIR-1, leukocyte-associated immunoglobulin-like receptor 1; Lck, lymphocyte-specific protein tyrosine kinase; MHC1, major histocompatibility complex class 1; PD-1, programed death receptor 1; PD1-L1, programed death receptor 1-ligand 1; SHP-1, Src homology 2 domain containing protein tyrosine phosphatase; TCR, T-cell receptor; TIGIT, T-cell immunoreceptor with Ig and ITIM domains; TIM-3, T-cell immunoglobulin domain and mucin domain 3.
